LtbR regulon
Nakamurella multipartita DSM 44233, RegPrecise 3

Biological process: Leucine biosynthesis
Regulator family: IclR
Regulator locus tag: Namu_1477
Regulog: LtbR - Frankineae/Propionibacterineae/Pseudonocardiaceae
Regulator type: Transcription factor
Regulation mode: repressor
Size: 3 genes in 2 operons
Method: comparative genomics reconstruction; positions are relative to the first gene's start codon

Regulated operons:
Operon leuC-leuD
  Sites: TGTCCCATGAGGCGATACT at -98 (score 4.4); ATTCCCACATAGTGAGATG at -77 (score 4.9)
  leuC (Namu_1478): 3-isopropylmalate dehydratase large subunit (EC 4.2.1.33)
  leuD (Namu_1479): 3-isopropylmalate dehydratase small subunit (EC 4.2.1.33)
Operon ltbR
  Sites: CATCTCACTATGTGGGAAT at -32 (score 4.9); AGTATCGCCTCATGGGACA at -11 (score 4.4)
  ltbR (Namu_1477): Leucine biosynthesis transcriptional regulator LtbR, IclR family
